A KEGG ortholog group

## Diseases
- Retinitis pigmentosa (H00527)
- Leber congenital amaurosis (H00837)
- Hepatorenocardiac degenerative fibrosis (H02748)
- Retinal dystrophy and obesity (H03050)

## Functional classification
- KEGG Orthology (KO) > Brite Hierarchies > Protein families: signaling and cellular processes > Cilium and associated proteins
- KEGG Orthology (KO) > Brite Hierarchies > Protein families: signaling and cellular processes > Domain-containing proteins not elsewhere classified
- Cilium and associated proteins > Primary cilia and associated proteins > Other primary cilia associated proteins
- Domain-containing proteins not elsewhere classified > Other domain-containing proteins > Tubby family proteins

Name of this ortholog: tubby and related proteins
KEGG ortholog K19600
Symbol: TUB, TULP

## Genes in model organisms
- Homo sapiens (human): TUB, TULP1, TULP2, TULP3
- Mus musculus (house mouse): Tub, Tulp1, Tulp3, Tulp2
- Drosophila melanogaster (fruit fly): ktub
- Caenorhabditis elegans (nematode): tub-1
- Arabidopsis thaliana (thale cress): TLP8, TLP10, TLP5, TLP6, TLP7, TLP4, TLP1, TLP2, TLP3, TLP9, TLP11
- Rattus norvegicus (rat): Tub, Tulp1, Tulp2, Tulp3
- Danio rerio (zebrafish): tulp1a, si:dkey-220f10.4, tulp3, tub, tulp1b
- Oryza sativa japonica (Japanese rice): 107276884, OsTLP3, OsTLP1, OsTLP5, OsTLP14, OsJ_18676, OsJ_19188, OsJ_25493

## References
- Caberoy NB et al. Identification of tubby and tubby-like protein 1 as eat-me signals by phage display. Exp Cell Res 316:245-57 (2010) doi:10.1016/j.yexcr.2009.10.008
- Kleyn PW et al. Identification and characterization of the mouse obesity gene tubby: a member of a novel gene family. Cell 85:281-90 (1996) PMID:8612280
- North MA et al. Molecular characterization of TUB, TULP1, and TULP2, members of the novel tubby gene family and their possible relation to ocular diseases. Proc Natl Acad Sci U S A 94:3128-33 (1997) PMID:9096357
- Ronshaugen M et al. Structure and expression patterns of Drosophila TULP and TUSP, members of the tubby-like gene family. Mech Dev 117:209-15 (2002) doi:10.1016/s0925-4773(02)00211-3
